Automatic matches of the figure's words to Homo sapiens gene names (unchecked): FOXP3, TCF7, CXCR2, GPX4, FAS, BST2, TIGIT, IFNG, CXCL10

Caption: Critical signaling pathways regulating TILs infiltration, proliferation, and anti-tumor response. There are critical signaling pathways that regulate the infiltration, proliferation, and anti-tumor response of TILs including (1) the TGF-β signaling pathway, which suppresses TIL infiltration and function, promoting tumor immune evasion; (2) the Wnt/β-catenin signaling pathway which is activated in tumors that reduce DC infiltration and impair the migration of antigen-specific CD8+ T cells; (3) the NF-κB signaling pathway is shown to promote TILs growth and DC maturation; (4) the ferroptosis and apoptosis mechanisms, which regulate TILs survival and population vitality; (5) the PI3K-AKT, Hippo, and cGAS-STING signaling pathways are also included to illustrate their impacts on TIL immune functions. TRM: tissue-resident memory, TFH: follicular helper CD4+ T, BAY1082439: PI3Kα/β/δ inhibitor, GPX4: glutathione peroxidase 4; cGAS-STING: cyclic GMP-AMP synthase–stimulator of interferon gene. INF-γ: interferon-gamma. → indicates promote while ⊥ indicates inhibit
Paper: Clinical and Fundamental Research Progressions on Tumor-Infiltrating Lymphocytes Therapy in Cancer. Jiandong Hu, et al. Vaccines (Basel). 2025 May;13(5). PMC12115679, F4
Pathway figure: Critical signaling pathways regulating TILs infiltration, proliferation, and anti-tumor response
